MNXR157117: Sulphoquinovose exchange

Reaction: Sulphoquinovose [side 1] = Sulphoquinovose [side 2]
Mass and charge balanced. Transport between compartments.
Compounds:
- Sulphoquinovose (MNXM1094133; biggM:sq)

The same reaction in each source database:
- BiGG EX_sq_e (Sulphoquinovose exchange): Sulphoquinovose [model boundary] = Sulphoquinovose [extracellular]
- BiGG SQtex (Sulphoquinovose transport via diffusion): Sulphoquinovose [periplasm] = Sulphoquinovose [extracellular]
- BiGG SQtr (Sulfoquinovose transporter): Sulphoquinovose [cytosol] = Sulphoquinovose [periplasm]
